# Dimethylaniline monooxygenase [N-oxide-forming] 1 (FMO1, UniProt Q01740)

Organism: Homo sapiens
Cofactors: FAD
EC: 1.14.13.8

## Reactions catalysed
Tamoxifen + NADPH + Hydrogen Ion + Oxygen => Tamoxifen N-oxide + NADP + Water

## Function
This protein is involved in the oxidative metabolism of a variety of xenobiotics such as drugs and pesticides. Form I catalyzes the N-oxygenation of secondary and tertiary amines.